Pathway figure: ceRNA Network of m6A-modified circRNAs in OSA-induced Cardiac Injury
Paper: Genome-wide analysis of m6A-modified circRNAs in the mouse model of myocardial injury induced by obstructive sleep apnea. Jiuhuang Lan, et al. BMC Pulm Med. 2025;25(NA). PMC11972507, F6
Text mining of the figure suggests these Homo sapiens genes: NDST1, CLIP2, ST6GALNAC6, FADD, BICDL1, FBXO27, ARHGEF7, HACD2, COPS7A, PLD4, GGCT, PAQR4, HECTD4, SUSD6, VAMP1, KLC2, HHIPL2, SLC35E1, TMED4, FOSL1, CDPF1, SENP2, BACE1, DOLPP1, RFX2, CARM1, ARFGAP2, ERMAP, DECR1, PDXK, VIPR2

Caption: ceRNA Network of m6A-modified circRNAs in OSA-induced Cardiac Injury. The ceRNA network demonstrates the interactions between m6A-modified circRNAs, miRNAs, and their target mRNAs in the context of OSA-induced myocardial injury. Key circRNAs identified, including mmu_circRNA_22543, mmu_circRNA_29768, and mmu_circRNA_34841, are shown in the network, interacting with miR-5134-5p, miR-1896, and other miRNAs. These miRNAs regulate downstream target genes such as Clip2, Fadd, and Hacd2, which are involved in myocardial injury and heart disease pathways. The figure highlights the potential regulatory role of these circRNAs in modulating gene expression through miRNA sponging, impacting key cellular processes like inflammation and fibrosis in OSA-induced cardiac injury. The arrows represent direct interactions, with color coding indicating the strength of correlation, and the size of nodes indicating the importance of each gene in the network
